Atl2 (MGI:MGI:1929492)
GO-CAM causal activity model. Organism: Mus musculus.

Annotated activities:
- Atl2 has protein binding; input Arl6 [PMID 10508919]